EC 1.13.11.2: catechol 2,3-dioxygenase (BRENDA) (part 2 of 7)
Reaction: catechol + O2 = 2-hydroxymuconate-6-semialdehyde

Reaction and mechanism:
- catechol + O2 = 2-hydroxymuconate-6-semialdehyde (mechanism); Pseudomonas putida mt-2, Pseudomonas putida [Kita 1999, Bertini 1994b]
- catechol + O2 = 2-hydroxymuconate-6-semialdehyde (ordered bi uni mechanism); Pseudomonas putida [Hori 1973]

Natural substrates and products:
- 2,4-dichlorophenol + O2 -> ?; Stenotrophomonas maltophilia, Stenotrophomonas maltophilia KB2 [Wojcieszynska 2013]
- 2-chlorophenol + O2 -> ?; Stenotrophomonas maltophilia, Stenotrophomonas maltophilia KB2 [Wojcieszynska 2013]
- 2-methylphenol + O2 -> ?; Stenotrophomonas maltophilia, Stenotrophomonas maltophilia KB2 [Wojcieszynska 2011]
- 3-methylphenol + O2 -> ?; Stenotrophomonas maltophilia, Stenotrophomonas maltophilia KB2 [Wojcieszynska 2011]
- 4-alkylcatechol + O2 -> ? (initial step of long-chain alkylphenol cleavage pathway); Pseudomonas sp., Pseudomonas sp. KL28 [Jeong 2003]
- 4-Methylphenol + O2 -> ?; Stenotrophomonas maltophilia, Stenotrophomonas maltophilia KB2 [Wojcieszynska 2011]
- alkylcatechol + O2 -> ? (degradation of aromatic compounds); Pseudomonas sp. [Junca 2004]
- catechol + O2 -> 2-hydroxymuconate semialdehyde; Burkholderia cepacia, Burkholderia cepacia G4, Geobacillus stearothermophilus, Pseudomonas stutzeri, Pseudomonas stutzeri OX1, uncultured bacterium [Kukor 1996, Jiang 2002, Viggiani 2004, Siani 2006, Lillis 2010, Tancsics 2010]
- catechol + O2 -> 2-hydroxymuconate semialdehyde (benzoate degadation pathway); Pseudomonas putida [Cao 2008]
- catechol + O2 -> 2-hydroxymuconate semialdehyde (both the ortho- and the meta-degradation pathways are functional in presence of phenol. However, the activation of the catechol 2,3-dioxygenase, only when phenol is present, and the accumulation of only intermediary compounds related to this pathway lead us to the conclusion that the aromatic ring is preferentially opened through the meta-pathway); Saccharolobus solfataricus, Saccharolobus solfataricus 98/2 [Comte 2013]
- catechol + O2 -> 2-hydroxymuconate semialdehyde (catechol 2,3-dioxygenase is a critical enzyme in the multistep biodegradation of 3,4-dichloroaniline by Pseudomonas sp. KB35B); Pseudomonas sp., Pseudomonas sp. KB35B [Kim 2007]
- catechol + O2 -> 2-hydroxymuconate semialdehyde (catechol 2,3-dioxygenase is a key enzyme in the catabolism of monocyclic aromatic compounds including aniline and catalyzes the extradiol cleavage of catechol); Pseudomonas sp. [Murakami 1998]
- catechol + O2 -> 2-hydroxymuconate semialdehyde (catechol 2,3-dioxygenase is involved in the meta phenol degradation pathway); Pseudomonas sp., Pseudomonas sp. phDV1 [Tsirogianni 2005]
- catechol + O2 -> 2-hydroxymuconate semialdehyde (cleavage of aromatic compounds, involved in alpha-ketoadiapate pathway); Pseudomonas sp., Pseudomonas sp. ND6 [Jiang 2004]
- catechol + O2 -> 2-hydroxymuconate semialdehyde (degradation of aromatic compounds); Pseudomonas putida, Pseudomonas putida mt-2 / ATCC 33015 / DSM 3931 / NCIB 12182 / NCIMB 12182, Pseudomonas sp. [Ishida 2004, Junca 2004]
- catechol + O2 -> 2-hydroxymuconate semialdehyde (degradation of aromatic compounds, involved in toluene and ortho-xylene metabolism); Rhodococcus sp., Rhodococcus sp. DK17 [Kim 2005]
- catechol + O2 -> 2-hydroxymuconate semialdehyde (enzyme is a important component in the degradation pathways of toluene and xylene and catalyses the dioxygenolytic cleavage of the aromatic ring); Pseudomonas aeruginosa, Pseudomonas fluorescens, Pseudomonas sp., Pseudomonas putida, Ralstonia pickettii, Pseudomonas fluorescens CFS 215, Ralstonia pickettii PK01, Pseudomonas sp. W31 [Hassett 2000, Kukor 1996]
- catechol + O2 -> 2-hydroxymuconate semialdehyde (enzyme is induced by benzenesulfonate, catechol or toluene p-sulfonate); Pseudomonas aeruginosa [Farr 1968]
- catechol + O2 -> 2-hydroxymuconate semialdehyde (involved in biodegradation of benzothiazoles); Rhodococcus pyridinivorans, Rhodococcus pyridinivorans PA [Haroune 2002]
- catechol + O2 -> 2-hydroxymuconate semialdehyde (involved in metabolism of aromatic compounds); Pseudomonas sp., Pseudomonas sp. KL28 [Jeong 2003]
- catechol + O2 -> 2-hydroxymuconate semialdehyde (key enzyme for the degradation of aromatic compounds); Pseudomonas sp., Sphingomonas sp. [Okuta 2003]
- catechol + O2 -> 2-hydroxymuconate semialdehyde (key role in the degradation of aromatic molecules); Pseudomonas putida mt-2 [Kita 1999]
- catechol + O2 -> 2-hydroxymuconate semialdehyde (metacleavage enzyme of catechol metabolism); Pseudomonas aeruginosa [Kachhy 1976]
- catechol + O2 -> 2-hydroxymuconate semialdehyde (metapyrocatechase 1 takes part in oxidation of aromatic compounds, producing catechol as an intermediate, metapyrocatechase 2 is involved in oxidation of methyl-substituted aromatic substrates); Pseudomonas aeruginosa [Kataeva 1990]
- catechol + O2 -> 2-hydroxymuconate-6-semialdehyde; Planococcus sp. (in: Bacteria), Planococcus sp. (in: Bacteria) S5, Variovorax sp., Variovorax sp. 12S, Staphylococcus sp., Ochrobactrum sp., Pseudomonas sp., Ochrobactrum sp. CH-19, Staphylococcus sp. KW-07, Pseudomonas sp. CH-11, Stenotrophomonas maltophilia, Stenotrophomonas maltophilia KB2, Planococcus sp. S5, Staphylococcus epidermidis, Pseudomonas putida, Pseudomonas putida BNF1, Pseudomonas sp. HA14, Pseudomonas sp. HA10, Pseudomonas sp. HA12, Pseudomonas sp. HA-OP22, Burkholderia sp. HA-OP24, Pseudomonas sp. HB01, Treponema primitia, Treponema primitia ZAS-2, Treponema primitia ZAS-1, Pseudomonas aeruginosa, Acinetobacter calcoaceticus, Bacillus cereus, Achromobacter sp., Sphingobium yanoikuyae, Sphingobium yanoikuyae XLDN2-5, Thauera sp. K11 [Hupert-Kocurek 2012, Hupert-Kocurek 2013a, Chang 2011, Wojcieszynska 2011, Hupert-Kocurek 2013b, Hupert-Kocurek 2014a, Mohite 2015, Xie 2014, Hassan 2018, Hupert-Kocurek 2015, Hassan 2014a, Hassan 2014b, Lucey 2014, Olukunle 2015, Liu 2019, Xi 2018]
- catechol + O2 -> 2-hydroxymuconate-6-semialdehyde (100% activity); Planococcus sp. S5 [Hupert-Kocurek 2014b]
- catechol + O2 -> 2-hydroxymuconate-6-semialdehyde (the enzyme is constitutively transcribed); Saccharolobus solfataricus, Saccharolobus solfataricus P2 [Izzo 2005]
- catechol + O2 -> cis,cis-muconate; Rhodococcus sp. 2G [Zeng 2020]
- phenol + O2 -> ? (activity in cadmium-induced cells); Variovorax sp., Variovorax sp. 12S [Hupert-Kocurek 2013a]

Substrates and products:
- no activities observed for pyrogallol and 3-fluorocatechol; Halalkalibacterium ligniniphilum, Halalkalibacterium ligniniphilum L1 [Adewale 2021]
- no activity with 2,3-dihydroxybiphenyl and 3,4-dihydrophenylacetate; Thauera sp. K11 [Xi 2018]
- no activity with 4-tert-butylcatechol; Pseudomonas putida, Pseudomonas putida MT4 [Takeo 2007b]
- no cleavage of 4-carboxycatechol, 4-carboxymethylcatechol and 4-tert-butylcatechol; Pseudomonas putida, Pseudomonas putida mt-2 / ATCC 33015 / DSM 3931 / NCIB 12182 / NCIMB 12182 [Ishida 2004]
- preferred substrates are catechol and 2,3-dihydroxybiphenyl, reaction of EC 1.13.11.39; Pseudomonas sp. HA10 [Hassan 2017]
- the two isoforms cannot oxidize 1, 2-dihydroxynaphthalene; uncultured bacterium [Guo 2015]
- 2,2',3-trihydroxybiphenylether + O2 -> ?; Pseudomonas sp. HB01 [Hassan 2014b]
- 2,3-dihydroxybiphenyl + O2 -> ?; Rhodococcus rhodochrous, Rhodococcus rhodochrous CTM, Pseudomonas sp., Pseudomonas sp. S-47, Cupriavidus necator, Cupriavidus necator DSM 531, Rhodococcus sp., Rhodococcus sp. DK17, Pseudomonas sp. HA10, Pseudomonas sp. HB01 [Candidus 1994, Kim 1997, Kang 1998, Kim 2005, Hassan 2018, Hassan 2014b]
- 2,3-dihydroxybiphenyl + O2 -> ? (1.3% of the activity with 2,3-dihydroxybiphenyl); Pseudomonas putida, Pseudomonas putida MT4 [Takeo 2007b]
- 2,3-dihydroxybiphenyl + O2 -> ? (5% of the activity with catechol); Acinetobacter sp., Acinetobacter sp. YAA [Takeo 2007a]
- 2,3-dihydroxybiphenyl + O2 -> ? (9.47% compared to the activity with catechol); Sphingobium scionense, Sphingobium scionense DSM 19371 [Muthu 2018]
- 2,3-dihydroxybiphenyl + O2 -> ? (poor substrate); Pseudomonas sp., Pseudomonas sp. KL28 [Jeong 2003]
- 2,3-dihydroxybiphenylcatechol + O2 -> ? (% of the activity as compared to 3-ethylcatechol); Halalkalibacterium ligniniphilum [Adewale 2021]
- 2,4-dichlorophenol + O2 -> ?; Stenotrophomonas maltophilia, Stenotrophomonas maltophilia KB2, Staphylococcus epidermidis, Pseudomonas putida, Pseudomonas putida BNF1 [Wojcieszynska 2012, Mohite 2015, Xie 2014]
- 2,6-dichlorophenol + O2 -> ?; Staphylococcus epidermidis [Mohite 2015]
- 2-chlorophenol + O2 -> ?; Stenotrophomonas maltophilia, Stenotrophomonas maltophilia KB2 [Wojcieszynska 2012]
- 2-methylphenol + O2 -> ?; Stenotrophomonas maltophilia [Wojcieszynska 2012]
- 3,4-dihydroxybenzoate + O2 -> ?; Cupriavidus necator, Cupriavidus necator DSM 531 [Kang 1998]
- 3,4-dihydroxybenzoate + O2 -> ? (weak); Pseudomonas aeruginosa [Kataeva 1990]
- 3,4-dimethylcatechol + O2 -> 2-hydroxy-5-methyl-6-oxo-hepta-2,4-dienoate; Rhodococcus sp., Rhodococcus sp. DK17 [Kim 2005]
- 3,5-dichlorocatechol + O2 -> 2-hydroxy-3,5-dimethyl-6-oxohexa-2,4-dienoic acid (30.8% of the activity as compared to catechol); Thauera sp. K11 [Xi 2018]
- 3,5-dichlorocatechol + O2 -> ?; Pseudomonas putida [Kobayashi 1995]
- 3,5-dichlorocatechol + O2 -> ? (immobilized enzyme, no activity with the free enzyme); Stenotrophomonas maltophilia, Stenotrophomonas maltophilia KB2 [Wojcieszynska 2012]
- 3,5-dimethylcatechol + O2 -> 2-hydroxy-3,5-dimethyl-6-oxohexa-2,4-dienoic acid; Pseudomonas stutzeri, Pseudomonas stutzeri OX1 [Siani 2006]
- 3-chlorocatechol + O2 -> 2-chloro-2-hydroxy-6-oxohexa-2,4-dienoate; Pseudomonas putida [Iwaki 1982, Tropel 2002]
- 3-chlorocatechol + O2 -> 2-chloro-2-hydroxy-6-oxohexa-2,4-dienoate (weak); Pseudomonas aeruginosa, Pseudomonas sp., Pseudomonas sp. S-47, Geobacillus thermoleovorans, Geobacillus thermoleovorans A2 [Kataeva 1990, Kim 1997, Milo 1999]
- 3-chlorocatechol + O2 -> 2-hydroxy-6-oxohepta-2,4-dienoate; Oceanimonas marisflavi, Oceanimonas marisflavi 102-Na3 [Li 2021]
- 3-chlorocatechol + O2 -> 2-hydroxy-6-oxohepta-2,4-dienoate (82.3% of the activity as compared to catechol); Thauera sp. K11 [Xi 2018]
- 3-chlorocatechol + O2 -> 3-chloro-2-hydroxymuconate semialdehyde (about 9% of the rate with catechol); Pseudomonas putida, Pseudomonas putida UCC2 [Mars 1999]
- 3-chlorocatechol + O2 -> 3-chloro-2-hydroxymuconate semialdehyde (about 95% of the rate with catechol); Pseudomonas putida [Mars 1999]
- 3-chlorocatechol + O2 -> 3-chloro-2-hydroxymuconate semialdehyde (rapid inactivation of enzyme during turnover); Pseudomonas putida, Pseudomonas putida mt-2 / ATCC 33015 / DSM 3931 / NCIB 12182 / NCIMB 12182 [Ishida 2004]
- 3-ethylcatechol + O2 -> ? (best substrate. The enzyme can cleave the catechol ring when substitutions occur at C3 more efficiently than C4 substitutes. The enzyme can cleave aromatic compounds with two 6-carbon ring structures); Halalkalibacterium ligniniphilum [Adewale 2021]
- 3-formylcatechol + O2 -> 3-formyl-2-hydroxymuconate semialdehyde; Pseudomonas putida, Pseudomonas putida mt-2 / ATCC 33015 / DSM 3931 / NCIB 12182 / NCIMB 12182 [Ishida 2004]
- 3-hydroxycatechol + O2 -> 3-hydroxymuconic acid; Pseudomonas aeruginosa, Pseudomonas putida [Saeki 1980, Iwaki 1982]
- 3-isopropylcatechol + O2 -> ? (50% of the activity as compared to 3-ethylcatechol); Halalkalibacterium ligniniphilum, Halalkalibacterium ligniniphilum L1 [Adewale 2021]
- 3-methoxycatechol + O2 -> 2-hydroxy-3-methoxy-6-oxohexa-2,4-dienoate; Pseudomonas putida [Kobayashi 1995]
- 3-methoxycatechol + O2 -> 2-hydroxy-3-methoxymuconate semialdehyde (rapid inactivation of enzyme during turnover); Pseudomonas stutzeri, Pseudomonas stutzeri OX1 [Viggiani 2004]
- 3-methylcatechol + O2 -> 2-hydroxy-3-methoxymuconate semialdehyde (211.7% compared to the activity with catechol); Sphingobium scionense [Muthu 2018]
- 3-methylcatechol + O2 -> 2-hydroxy-3-methylmuconate semialdehyde; Pseudomonas sp. [Junca 2004]
- 3-methylcatechol + O2 -> 2-hydroxy-3-methylmuconate semialdehyde (19% of the activity with catechol); Acinetobacter sp., Acinetobacter sp. YAA [Takeo 2007a]
- 3-methylcatechol + O2 -> 2-hydroxy-3-methylmuconate semialdehyde (about 30% of activity with catechol); Saccharolobus solfataricus [Chae 2007]
- 3-methylcatechol + O2 -> 2-hydroxy-3-methylmuconate semialdehyde (most effective substrate); Rhodococcus sp., Rhodococcus sp. DK17 [Kim 2005]
- 3-methylcatechol + O2 -> 2-hydroxy-3-methylmuconate semialdehyde (poor substrate); Pseudomonas sp. [Jeong 2003]
- 3-methylcatechol + O2 -> 2-hydroxy-3-methylmuconate-6-semialdehyde; Pseudomonas sp. HA10 [Hassan 2017]
- 3-methylcatechol + O2 -> 2-hydroxy-6-oxohepta-2,4-dienoate; Alcaligenes sp., Alcaligenes sp. 0-1, Pseudomonas sp., Pseudomonas putida, Escherichia coli, Pseudomonas putida KT 2440, Pseudomonas putida PaW94, Pseudomonas sp. S-47, Cupriavidus necator, Cupriavidus necator DSM 531, Escherichia coli JM83, Pseudomonas fluorescens, Burkholderia cepacia, Ralstonia pickettii, Pseudomonas fluorescens CFS 215, Ralstonia pickettii PK01, Burkholderia cepacia G4, Pseudomonas sp. W31, Planococcus sp. S5, Pseudomonas sp. HB01, Oceanimonas marisflavi, Oceanimonas marisflavi 102-Na3 [Junker 1994b, Gibson 1971, Williams 1990, Klecka 1981, Iwaki 1982, Cerdan 1994, Kim 1997, Kang 1998, Murakami 1998, Milo 1999, Cerdan 1995, Kobayashi 1995, Kukor 1996, Hupert-Kocurek 2014a, Hassan 2014b, Li 2021]
- 3-methylcatechol + O2 -> 2-hydroxy-6-oxohepta-2,4-dienoate (6.12% activity compared to catechol); Planococcus sp. S5 [Hupert-Kocurek 2015, Hupert-Kocurek 2014b]
- 3-methylcatechol + O2 -> 2-hydroxy-6-oxohepta-2,4-dienoate (62.5% of the activity as compared to 3-ethylcatechol); Halalkalibacterium ligniniphilum, Halalkalibacterium ligniniphilum L1 [Adewale 2021]
- 3-methylcatechol + O2 -> 2-hydroxy-6-oxohepta-2,4-dienoate (90.8% of the activity as compared to catechol); Thauera sp. K11 [Xi 2018]
- 3-methylcatechol + O2 -> 2-hydroxy-6-oxohepta-2,4-dienoate (about 105% of the rate with catechol); Pseudomonas putida, Pseudomonas putida UCC2 [Mars 1999]
- 3-methylcatechol + O2 -> 2-hydroxy-6-oxohepta-2,4-dienoate (about 30% of the rate with catechol); Saccharolobus solfataricus, Saccharolobus solfataricus 98/2 [Chae 2007]
- 3-methylcatechol + O2 -> 2-hydroxy-6-oxohepta-2,4-dienoate (about 43% of the rate with catechol); Pseudomonas putida [Mars 1999]
- 3-methylcatechol + O2 -> 2-hydroxy-6-oxohepta-2,4-dienoate (isoform C23O1 shows 49.5% activity compared to catechol, isoform C23O2 shows 239.2% activity compared to catechol); uncultured bacterium [Guo 2015]
- 3-methylcatechol + O2 -> 2-hydroxy-6-oxohepta-2,4-dienoate (weak); Pseudomonas aeruginosa, Geobacillus thermoleovorans, Geobacillus thermoleovorans A2 [Kataeva 1990, Milo 1999]
- 3-methylcatechol + O2 -> 2-hydroxy-6-oxohepta-2,4-dienoate (wild-type enzyme shows 6.1% of the activity as compared to catechol. The activities of the mutant enzyme T254A increases 3.7fold as compared to catechol); Rhodococcus sp. 2G [Zeng 2020]
- 3-methylcatechol + O2 -> 2-hydroxy-6-oxohepta-2,4-dienoic acid; Pseudomonas stutzeri, Pseudomonas stutzeri OX1 [Siani 2006]
- 3-methylcatechol + O2 -> ?; Planococcus sp. (in: Bacteria), Planococcus sp. (in: Bacteria) S5, Stenotrophomonas maltophilia, Stenotrophomonas maltophilia KB2, Saccharolobus solfataricus, Saccharolobus solfataricus P2 [Hupert-Kocurek 2012, Wojcieszynska 2012, Izzo 2005]
- 3-methylcatechol + O2 -> ? (33% of the activity with 4-chlorocatechol); Pseudomonas putida, Pseudomonas putida MT4 [Takeo 2007b]
- 3-methylcatechol + O2 -> cis,cis-2-hydroxy-6-oxohepta-2,4-dienoate; Ralstonia pickettii, Ralstonia pickettii PKO1 [Kukor 1991]
- 3-methylphenol + O2 -> ?; Stenotrophomonas maltophilia [Wojcieszynska 2012]
- 3-phenylcatechol + O2 -> 2-hydroxy-3-phenylmuconate semialdehyde; Pseudomonas putida [Ishida 2004]
- 3-sulfocatechol + O2 + H2O -> (2E,4Z)-2-hydroxymuconate + bisulfite + H+; Alcaligenes sp. [Junker 1994a]
- 3-vinylcatechol + O2 -> ?; Pseudomonas putida [George 2011]
- 4,5-dichlorocatechol + O2 -> ?; Stenotrophomonas maltophilia [Wojcieszynska 2012]
- 4,5-dichlorocatechol + O2 -> ? (23.4% of the activity as compared to catechol); Thauera sp. K11 [Xi 2018]
- 4,5-dichlorocatechol + O2 -> ? (4.6% compared to the activity with catechol); Sphingobium scionense, Sphingobium scionense DSM 19371 [Muthu 2018]
- 4-alkylcatechol + O2 -> ? (alkyl chain length C1-C5 is accepted as substrate); Pseudomonas sp., Pseudomonas sp. KL28 [Jeong 2003]
- 4-bromocatechol + O2 -> 4-bromo-2-hydroxymuconate semialdehyde; Pseudomonas putida [Ishida 2004]
- 4-chlorocatechol + O2 -> 4-chloro-2-hydroxymuconate semialdehyde; Pseudomonas putida, Pseudomonas sp., Planococcus sp. S5 [Ishida 2004, Junca 2004, Hupert-Kocurek 2014a]
- 4-chlorocatechol + O2 -> 4-chloro-2-hydroxymuconate semialdehyde (17.4% compared to the activity with catechol); Sphingobium scionense, Sphingobium scionense DSM 19371 [Muthu 2018]
- 4-chlorocatechol + O2 -> 4-chloro-2-hydroxymuconate semialdehyde (44.88% activity compared to catechol); Planococcus sp. S5 [Hupert-Kocurek 2015, Hupert-Kocurek 2014b]
- 4-chlorocatechol + O2 -> 4-chloro-2-hydroxymuconate semialdehyde (about 16% of the rate with catechol); Pseudomonas putida, Pseudomonas putida UCC2 [Mars 1999]
- 4-chlorocatechol + O2 -> 4-chloro-2-hydroxymuconate semialdehyde (about 75% of the rate with catechol); Pseudomonas putida [Mars 1999]
- 4-chlorocatechol + O2 -> 4-chloro-2-hydroxymuconate semialdehyde (at the same rate as catechol); Saccharolobus solfataricus [Chae 2007]
- 4-chlorocatechol + O2 -> 4-chloro-2-hydroxymuconate semialdehyde (isoform C23O1 shows 50.8% activity compared to catechol, isoform C23O2 shows 226.4% activity compared to catechol); uncultured bacterium [Guo 2015]
- 4-chlorocatechol + O2 -> 5-chloro-2-hydroxy-6-oxohexa-2,4-dienoate; Oceanimonas marisflavi [Li 2021]
- 4-chlorocatechol + O2 -> 5-chloro-2-hydroxy-6-oxohexa-2,4-dienoate (19.2% of the activity as compared to catechol); Rhodococcus sp. 2G [Zeng 2020]
- 4-chlorocatechol + O2 -> 5-chloro-2-hydroxy-6-oxohexa-2,4-dienoate (71.1% of the activity as compared to catechol); Thauera sp. K11 [Xi 2018]
- 4-chlorocatechol + O2 -> 5-chloro-2-hydroxymuconic semialdehyde; Pseudomonas sp., Cupriavidus necator, Pseudomonas putida, Pseudomonas sp. HB01 [Kim 1997, Kang 1998, Park 2002, Kobayashi 1995, Hassan 2014b]
- 4-chlorocatechol + O2 -> 5-chloro-2-hydroxymuconic semialdehyde (weak); Pseudomonas sp. [Murakami 1998]
- 4-chlorocatechol + O2 -> ?; Saccharolobus solfataricus, Saccharolobus solfataricus 98/2, Planococcus sp. (in: Bacteria), Planococcus sp. (in: Bacteria) S5 [Chae 2007, Hupert-Kocurek 2012]
- 4-chlorocatechol + O2 -> ? (39% of the activity with 4-chlorocatechol); Pseudomonas putida, Pseudomonas putida MT4 [Takeo 2007b]
- 4-chlorocatechol + O2 -> ? (46% of the activity with catechol); Acinetobacter sp., Acinetobacter sp. YAA [Takeo 2007a]
- 4-chlorocatechol + O2 -> ? (the enzyme shows the highest activity against catechol and 4-chlorocatechol); Saccharolobus solfataricus, Saccharolobus solfataricus 98/2 [Comte 2013]
- 4-chlorophenol + O2 -> ?; Stenotrophomonas maltophilia [Wojcieszynska 2012]
- 4-ethylcatechol + O2 -> 4-ethyl-2-hydroxymuconate semialdehyde (effective substrate); Pseudomonas sp. [Jeong 2003]
- 4-ethylcatechol + O2 -> 4-ethyl-2-hydroxymuconate semialdehyde (rapid inactivation of enzyme during turnover); Pseudomonas stutzeri, Pseudomonas stutzeri OX1 [Viggiani 2004]
- 4-fluorocatechol + O2 -> 3-fluoro-2-hydroxy-6-oxohexa-2,4-dienoate; Pseudomonas putida [Klecka 1981]
- 4-formylcatechol + O2 -> 4-formyl-2-hydroxymuconate semialdehyde; Pseudomonas putida [Ishida 2004]
- 4-formylcatechol + O2 -> 4-formyl-2-hydroxymuconate semialdehyde (rapid inactivation of enzyme during turnover); Pseudomonas stutzeri, Pseudomonas stutzeri OX1 [Viggiani 2004]
- 4-hydroxymethylcatechol + O2 -> 2-hydroxy-4-hydroxymethylmuconate semialdehyde (rapid inactivation of enzyme during turnover); Pseudomonas putida [Ishida 2004]
- 4-methylcatechol + O2 -> 2-hydroxy-3-methyl-6-oxohexa-2,4-dienoate; Pseudomonas putida, Escherichia coli, Pseudomonas aeruginosa, Pseudomonas putida KT 2440, Pseudomonas putida PaW94, Pseudomonas sp., Pseudomonas sp. S-47, Cupriavidus necator, Cupriavidus necator DSM 531, Escherichia coli JM83, Planococcus sp. S5 [Arciero 1985, Williams 1990, Klecka 1981, Kataeva 1990, Cerdan 1994, Kim 1997, Kang 1998, Murakami 1998, Milo 1999, Cerdan 1995, Kobayashi 1995, Hupert-Kocurek 2014a]

References:
[Kukor 1991] Kukor, J.J.; Olsen, R.H. Genetic organization and regulation of a meta cleaveage pathway for catechols produced from catabolism of toluene, benzene, phenol, and cresols by Pseudomonas pickettii PKO1 (1991), J. Bacteriol., 173, 4587-4594.
[Junker 1994a] Junker, F.; Field, J.A.; Bangerter, F.; Ramsteiner, K.; Kohler, H.P.; Joannou, C.L.; Mason, J.R.; Leisinger, T.; Cook, A.M. Oxygenation and sponataneous deamination of 2-aminobenzenesulphonic acid in Alcaligenes sp. strain O-1 with subsequent meta ring cleavage and spontaneous desulphonation to 2-hydroxymuconic acid (1994), Biochem. J., 300, 429-436.
[Junker 1994b] Junker, F.; Leisinger, T.; Cook, A.M. 3-Sulfocatechol 2,3-dioxygenase and other dioxygenases (EC 1.13.11.2 and EC 1.14.12.) in the degradative pathways of 2-aminobenzenesulfonic, benzenesulfonic and 4-toluenesulfonic acids in Alcaligenes sp. strain O-1 (1994), Microbiology, 140, 1713-1722.
[Gibson 1971] Gibson, D.T. Assay of enzymes of aromatic metabolism (1971), Methods Microbiol., 6A, 463-478.
[Arciero 1985] Arciero, D.M.; Orville, A.M.; Lipscomb, J.D. Water and nitric oxide binding by protocatechuate 4,5-dioxygenase and catechol 2,3-dioxygenase. Evidence for binding of exogenous ligands to the active site Fe2+ of extradiol dioxygenases (1985), J. Biol. Chem., 260, 14035-14044.
[Kachhy 1976] Kachhy, A.N.; Modi, V.V. Properties of catachol-2,3-oxygenase from Pseudomonas aeruginosa (1976), Indian J. Biochem. Biophys., 13, 234-236.
[Williams 1990] Williams, P.A.; Assinder, S.J.; Shaw, L.E. Construction of hybrid xylE genes between the two duplicate homologous genes from TOL plasmid pWW53: comparison of the kinetic properties of the gene products (1990), J. Gen. Microbiol., 136, 1583-1589.
[Hori 1973] Hori, K.; Hashimoto, T.; Nozaki, M. Kinetic studies on the reaction mechanism of dioxygenases (1973), J. Biochem., 74, 375-384.
[Candidus 1994] Candidus, S.; van Pee, K.H.; Lingens, F. The catechol 2,3-dioxygenase gene of Rhodococcus rhodochrous CTM: nucleotide sequence, comparison with isofunctional dioxygenases and evidence for an active-site histidine (1994), Microbiology, 140, 321-330.
[Klecka 1981] Klecka, G.M.; Gibson, D.T. Inhibition of catechol 2,3-dioxygenase from Pseudomonas putida by 3-chlorocatechol (1981), Appl. Environ. Microbiol., 41, 1159-1165.
[Kataeva 1990] Kataeva, I.A.; Golovleva, L.A. Catechol 2,3-dioxygenases from Pseudomonas aeruginosa 2x (1990), Methods Enzymol., 188, 115-121.
[Saeki 1980] Saeki, Y.; Nozaki, M.; Senoh, S. Cleavage of pyrogallol by non-heme iron-containing dioxygenases (1980), J. Biol. Chem., 255, 8465-8471.
[Iwaki 1982] Iwaki, M.; Nozaki, M. Immobilization of metapyrocatechase and its properties in comparison with the soluble enzyme (1982), J. Biochem., 91, 1549-1553.
[Cerdan 1994] Cerdan, P.; Wasserfallen, A.; Rekik, M.; Timmis, K.N.; Harayama, S. Substrate specificity of catechol 2,3-dioxygenase encoded by TOL plasmid pWW0 of Pseudomonas putida and its relationship to cell growth (1994), J. Bacteriol., 176, 6074-6081.
[Kim 1997] Kim, K.P.; Seo, D.I.; Min, K.H.; Ka, J.O.; Park, Y.K.; Kim, C.K. Characteristics of catechol 2,3-dioxygenase produced by 4-chlorobenzoate-degrading Pseudomonas sp. S-47 (1997), J. Microbiol., 35, 295-299.
[Kang 1998] Kang, B.S.; Ha, J.Y.; Lim, J.C.; Lee, J.; Kim, C.K.; Min, K.R.; Kim, Y. Structure of catechol 2,3-dioxygenase gene from Alcaligenes eutrophus 335 (1998), Biochem. Biophys. Res. Commun., 245, 791-796.
[Park 2002] Park, D.W.; Chae, J.C.; Kim, Y.; Iida, T.; Kudo, T.; Kim, C.K. Chloroplast-type ferredoxin involved in reactivation of catechol 2,3-dioxygenase from Pseudomonas sp. S 47 (2002), J. Biochem. Mol. Biol., 35, 432-436.
[Murakami 1998] Murakami, S.; Nakanishi, Y.; Kodama, N.; Takenaka, S.; Shinke, R.; Aoki, K. Purification, characterization, and gene analysis of catechol 2,3-dioxygenase from the aniline-assimilating bacterium Pseudomonas species AW-2 (1998), Biosci. Biotechnol. Biochem., 62, 747-752.
[Milo 1999] Milo, R.E.; Duffner, F.M.; Muller, R. Catechol 2,3-dioxygenase from the thermophilic, phenol-degrading Bacillus thermoleovorans strain A2 has unexpected low thermal stability (1999), Extremophiles, 3, 185-190.
[Kita 1999] Kita, A.; Kita, S.; Fujisawa, I.; Inaka, K.; Ishida, T.; Horiike, K.; Nozaki, M.; Miki, K. An archetypical extradiol-cleaving catecholic dioxygenase: the crystal structure of catechol 2,3-dioxygenase (metapyrocatechase) from Pseudomonas putida mt-2 (1999), Structure Fold. Des., 7, 25-34.
[Bertini 1994b] Bertini, I.; Briganti, F.; Scozzafava, A. Aliphatic and aromatic inhibitors binding to the active site of catechol 2,3-dioxygenase from Pseudomonas putida mt-2 (1994), FEBS Lett., 343, 56-60.
[Cerdan 1995] Cerdan, P.; Rekik, M.; Harayama, S. Substrate specificity differences between two catechol 2,3-dioxygenases encoded by the TOL and NAH plasmids from Pseudomonas putida (1995), Eur. J. Biochem., 229, 113-118.
[Kobayashi 1995] Kobayashi, T.; Ishida, T.; Horiike, K.; Takahara, Y.; Numao, N.; Nakazawa, A.; Nakazawa, T.; Nozaki, M. Overexpression of Pseudomonas putida catechol 2,3-dioxygenase with high specific activity by genetically engineered Escherichia coli (1995), J. Biochem., 117, 614-622.
[Hassett 2000] Hassett, D.J.; Ochsner, U.A.; Groce, S.L.; Parvatiyar, K.; Ma, J.F.; Lipscomb, J.D. Hydrogen peroxide sensitivity of catechol-2,3-dioxygenase: a cautionary note on use of xylE reporter fusions under aerobic conditions (2000), Appl. Environ. Microbiol., 66, 4119-4123.
[Kukor 1996] Kukor, J.J.; Olsen, R.H. Catechol 2,3-dioxygenases functional in oxygen-limited (hypoxic) environments (1996), Appl. Environ. Microbiol., 62, 1728-1740.
[Tropel 2002] Tropel, D.; Meyer, C.; Armengaud, J.; Jouanneau, Y. Ferredoxin-mediated reactivation of the chlorocatechol 2,3-dioxygenase from Pseudomonas putida GJ31 (2002), Arch. Microbiol., 177, 345-351.
[Haroune 2002] Haroune, N.; Combourieu, B.; Besse, P.; Sancelme, M.; Reemtsma, T.; Kloepfer, A.; Diab, A.; Knapp, J.S.; Baumberg, S.; Delort, A.M. Benzothiazole degradation by Rhodococcus pyridinovorans strain PA: evidence of a catechol 1,2-dioxygenase activity (2002), Appl. Environ. Microbiol., 68, 6114-6120.
[Kim 2005] Kim, D.; Chae, J.C.; Jang, J.Y.; Zylstra, G.J.; Kim, Y.M.; Kang, B.S.; Kim, E. Functional characterization and molecular modeling of methylcatechol 2,3-dioxygenase from o-xylene-degrading Rhodococcus sp. strain DK17 (2005), Biochem. Biophys. Res. Commun., 326, 880-886.
[Okuta 2003] Okuta, A.; Ohnishi, K.; Yagame, S.; Harayama, S. Intersubunit interaction and catalytic activity of catechol 2,3-dioxygenases (2003), Biochem. J., 371, 557-564.
[Jiang 2004] Jiang, Y.; Yang, X.; Liu, B.; Zhao, H.; Cheng, Q.; Cai, B. Catechol 2,3-dioxygenase from Pseudomonas sp. strain ND6: Gene sequence and enzyme characterization (2004), Biosci. Biotechnol. Biochem., 68, 1798-1800.
[Jiang 2002] Jiang, T.; Ji, C.; Sheng, X.; Chen, M.; Xie, Y.; Gong, W.; Mao, Y. Crystal structure of thermostable catechol 2,3-dioxygenase determined by multiwavelength anomalous dispersion method (2002), Chin. Sci. Bull., 47, 307-309.
[Ishida 2004] Ishida, T.; Tanaka, H.; Horiike, K. Quantitative structure-activity relationship for the cleavage of C3/C4-substituted catechols by a prototypal extradiol catechol dioxygenase with broad substrate specificity (2004), J. Biochem., 135, 721-730.
[Viggiani 2004] Viggiani, A.; Siani, L.; Notomista, E.; Birolo, L.; Pucci, P.; Di Donato, A. The role of the conserved residues His-246, His-199, and Tyr-255 in the catalysis of catechol 2,3-dioxygenase from Pseudomonas stutzeri OX1 (2004), J. Biol. Chem., 279, 48630-48639.
[Jeong 2003] Jeong, J.J.; Kim, J.H.; Kim, C.K.; Hwang, I.; Lee, K. 3- and 4-alkylphenol degradation pathway in Pseudomonas sp. strain KL28: genetic organization of the lap gene cluster and substrate specificities of phenol hydroxylase and catechol 2,3-dioxygenase (2003), Microbiology, 149, 3265-3277.
[Junca 2004] Junca, H.; Plumeier, I.; Hecht, H.J.; Pieper, D.H. Difference in kinetic behaviour of catechol 2,3-dioxygenase variants from a polluted environment (2004), Microbiology, 150, 4181-4187.
[Farr 1968] Farr, D.R.; Cain, R.B. Catechol oxygenase induction in Pseudomonas aeruginosa (1968), Biochem. J., 106, 879-885.
[Tsirogianni 2005] Tsirogianni, E.; Aivaliotis, M.; Karas, M.; Tsiotis, G. Detection and characterisation of catechol 2,3-dioxygenase in an indigenous soil pseudomonad by MALDI-TOF MS using a column separation (2005), Biodegradation, 16, 181-186.
[Siani 2006] Siani, L.; Viggiani, A.; Notomista, E.; Pezzella, A.; Di Donato, A. The role of residue Thr249 in modulating the catalytic efficiency and substrate specificity of catechol-2,3-dioxygenase from Pseudomonas stutzeri OX1 (2006), FEBS J., 273, 2963-2976.
[Chae 2007] Chae, J.C.; Kim, E.; Bini, E.; Zylstra, G.J. Comparative analysis of the catechol 2,3-dioxygenase gene locus in thermoacidophilic archaeon Sulfolobus solfataricus strain 98/2 (2007), Biochem. Biophys. Res. Commun., 357, 815-819.
[Kim 2007] Kim, Y.M.; Park, K.; Kim, W.C.; Shin, J.H.; Kim, J.E.; Park, H.D.; Rhee, I.K. Cloning and characterization of a catechol-degrading gene cluster from 3,4-dichloroaniline degrading bacterium Pseudomonas sp. KB35B (2007), J. Agric. Food Chem., 55, 4722-4727.
[Mars 1999] Mars, A.E.; Kingma, J.; Kaschabek, S.R.; Reineke, W.; Janssen, D.B. Conversion of 3-chlorocatechol by various catechol 2,3-dioxygenases and sequence analysis of the chlorocatechol dioxygenase region of Pseudomonas putida GJ31 (1999), J. Bacteriol., 181, 1309-1318.
[Takeo 2007a] Takeo, M.; Nishimura, M.; Shirai, M.; Takahashi, H.; Negoro, S. Purification and characterization of catechol 2,3-dioxygenase from the aniline degradation pathway of Acinetobacter sp. YAA and its mutant enzyme, which resists substrate inhibition (2007), Biosci. Biotechnol. Biochem., 71, 1668-1675.
[Takeo 2007b] Takeo, M.; Nishimura, M.; Takahashi, H.; Kitamura, C.; Kato, D.; Negoro, S. Purification and characterization of alkylcatechol 2,3-dioxygenase from butylphenol degradation pathway of Pseudomonas putida MT4 (2007), J. Biosci. Bioeng., 104, 309-314.
[Cao 2008] Cao, B.; Geng, A.; Loh, K.C. Induction of ortho- and meta-cleavage pathways in Pseudomonas in biodegradation of high benzoate concentration: MS identification of catabolic enzymes (2008), Appl. Microbiol. Biotechnol., 81, 99-107.
[Lillis 2010] Lillis, L.; Clipson, N.; Doyle, E. Quantification of catechol dioxygenase gene expression in soil during degradation of 2,4-dichlorophenol (2010), FEMS Microbiol. Ecol., 73, 363-369.
[George 2011] George, K.W.; Kagle, J.; Junker, L.; Risen, A.; Hay, A.G. Growth of Pseudomonas putida F1 on styrene requires increased catechol-2,3-dioxygenase activity, not a new hydrolase (2011), Microbiology, 157, 89-98.
[Tancsics 2010] Tancsics, A.; Szabo, I.; Baka, E.; Szoboszlay, S.; Kukolya, J.; Kriszt, B.; Marialigeti, K. Investigation of catechol 2,3-dioxygenase and 16S rRNA gene diversity in hypoxic, petroleum hydrocarbon contaminated groundwater (2010), Syst. Appl. Microbiol., 33, 398-406.
[Hupert-Kocurek 2012] Hupert-Kocurek, K.; Guzik, U.; Wojcieszynska, D. Characterization of catechol 2,3-dioxygenase from Planococcus sp. strain S5 induced by high phenol concentration (2012), Acta Biochim. Pol., 59, 345-351.
[Hupert-Kocurek 2013a] Hupert-Kocurek, K.; Saczynska, A.; Piotrowska-Seget, Z. Cadmium increases catechol 2,3-dioxygenase activity in Variovorax sp. 12S, a metal-tolerant and phenol-degrading strain (2013), Antonie van Leeuwenhoek, 104, 845-853.
[Wojcieszynska 2013] Wojcieszynska, D.; Hupert-Kocurek, K.; Guzik, U. Factors affecting activity of catechol 2,3-dioxygenase from 2-chlorophenol-degrading Stenotrophomonas maltophilia strain KB2 (2013), Biocatal. Biotransform., 31, 141-147.
[Wojcieszynska 2012] Wojcieszynska, D.; Hupert-Kocurek, K.; Jankowska, A.; Guzik, U. Properties of catechol 2,3-dioxygenase from crude extract of Stenotrophomonas maltophilia strain KB2 immobilized in calcium alginate hydrogels (2012), Biochem. Eng. J., 66, 1-7.
[Chang 2011] Chang, C.; Lee, J.; Ko, B.; Kim, S.; Chang, J. Staphylococcus sp. KW-07 contains nahH gene encoding catechol 2,3-dioxygenase for phenanthrene degradation and a test in soil microcosm (2011), Int. Biodeter. Biodegrad., 65, 198-203.
[Wojcieszynska 2011] Wojcieszynska, D.; Hupert-Kocurek, K.; Gren, I.; Guzik, U. High activity catechol 2,3-dioxygenase from the cresols - degrading Stenotrophomonas maltophilia strain KB2 (2011), Int. Biodeter. Biodegrad., 65, 853-858.
[Hupert-Kocurek 2013b] Hupert-Kocurek, K.; Stawicka, A.; Wojcieszynska, D.; Guzik, U. Cloning and mutagenesis of catechol 2,3-dioxygenase Gene from the Gram-positive Planococcus sp. strain S5 (2013), J. Mol. Microbiol. Biotechnol., 23, 381-390.
[Comte 2013] Comte, A.; Christen, P.; Davidson, S.; Pophillat, M.; Lorquin, J.; Auria, R.; Simon, G.; Casalot, L. Biochemical, transcriptional and translational evidences of the phenol-meta-degradation pathway by the hyperthermophilic (2013), PLoS One, 8, e82397.
[Izzo 2005] Izzo, V.; Notomista, E.; Picardi, A.; Pennacchio, F.; di Donato, A. The thermophilic archaeon Sulfolobus solfataricus is able to grow on phenol (2005), Res. Microbiol., 156, 677-689.
[Hupert-Kocurek 2014a] Hupert-Kocurek, K.; Wojcieszynska, D.; Guzik, U. Altering substrate specificity of catechol 2,3-dioxygenase from Planococcus sp. strain S5 by random mutagenesis (2014), Acta Biochim. Pol., 61, 705-710 .
[Mohite 2015] Mohite, B. Efficient biotransformation of phenol and its derivatives using Streptococcus epidermis by catechol 2,3-dioxygenase metabolism (2015), Environ. Engin. Manag. J., 14, 843-849 .
[Xie 2014] Xie, Y.; Yu, F.; Wang, Q.; Gu, X.; Chen, W. Cloning of catechol 2,3-dioxygenase gene and construction of a stable genetically engineered strain for degrading crude oil (2014), Indian J. Microbiol., 54, 59-64 .
[Hassan 2018] Hassan, H.A.; Aly, A.A. Isolation and characterization of three novel catechol 2,3-dioxygenase from three novel haloalkaliphilic BTEX-degrading Pseudomonas strains (2018), Int. J. Biol. Macromol., 106, 1107-1114 .
[Hupert-Kocurek 2015] Hupert-Kocurek, K.; Wojcieszylska, D.; Guzik, U.; Borowski, T. A single amino acid substitution within catalytically non-active N-terminal domain of catechol 2,3-dioxygenase (C23O) increases enzyme activity towards 4-chlorocatechol (2015), J. Mol. Catal. B, 122, 64-71 .
[Hassan 2014a] Hassan, H. Detection, cloning, and expression of catechol 2,3 dioxygenase genes from novel polychlorinated biphenyl (PCB) degraders (2014), Life Sci. J., 11, 353-360 .
[Hassan 2014b] Hassan, H.; Zein Eldein, A.; Rizk, N. Cloning and kinetic properties of Catechol 2,3-dioxygenase from novel alkaliphilic BTEX-degrading Pseudomonas sp. HB01 (2014), Life Sci. J., 11, 376-384 .
[Lucey 2014] Lucey, K.; Leadbetter, J. Catechol 2,3-dioxygenase and other meta-cleavage catabolic pathway genes in the anaerobic termite gut spirochete Treponema primitia (2014), Mol. Ecol., 23, 1531-1543 .
[Olukunle 2015] Olukunle, O.F.; Babajide, O.; Boboye, B. Effects of temperature and ph on the activities of catechol 2,3-dioxygenase obtained from crude oil contaminated soil in Ilaje, Ondo state, Nigeria (2015), Open Microbiol. J., 9, 84-90 .
[Guo 2015] Guo, G.; Fang, T.; Wang, C.; Huang, Y.; Tian, F.; Cui, Q.; Wang, H. Isolation and characterization of two novel halotolerant catechol 2,3-dioxygenases from a halophilic bacterial consortium (2015), Sci. Rep., 5, 17603 .
[Hupert-Kocurek 2014b] Hupert-Kocurek, K.; Wojcieszylska, D.; Guzik, U. Activity of a carboxyl-terminal truncated form of catechol 2,3-dioxygenase from Planococcus sp. S5 (2014), Sci. World J., 2014, 598518 .
[Muthu 2018] Muthu, M.; Ophir, Y.; Macdonald, L.J.; Vaidya, A.; Lloyd-Jones, G. Versatile catechol dioxygenases in Sphingobium scionense WP01T (2018), Antonie van Leeuwenhoek, 111, 2293-2301 .
[Liu 2019] Liu, Z.; Zhang, Y.; Bian, C.; Xia, T.; Gao, Y.; Zhang, X.; Wang, H.; Ma, H.; Hu, Y.; Wang, X. Highly sensitive microbial biosensor based on recombinant Escherichia coli overexpressing catechol 2,3-dioxygenase for reliable detection of catechol (2019), Biosens. Bioelectron., 126, 51-58 .
[Hassan 2017] Hassan, H.A.; Aly, A.A. Isolation and characterization of three novel catechol 2,3-dioxygenase from three novel haloalkaliphilic BTEX-degrading Pseudomonas strains (2017), Int. J. Biol. Macromol., 106, 1107 .
[Xi 2018] Xi, L.; Liu, D.; Wang, L.; Qiao, N.; Liu, J. Catechol 2,3-dioxygenase from a new phenolic compound degrader Thauera sp. K11 purification and biochemical characterization (2018), J. Basic Microbiol., 58, 255-262 .
[Zeng 2020] Zeng, X.H.; Du, H.; Zhao, H.M.; Xiang, L.; Feng, N.X.; Li, H.; Li, Y.W.; Cai, Q.Y.; Mo, C.H.; Wong, M.H.; He, Z.L. Insights into the binding interaction of substrate with catechol 2,3-dioxygenase from biophysics point of view (2020), J. Hazard. Mater., 391, 122211 .
[Li 2021] Li, J.; Li, Z.; Cao, M.; Liu, J. Expression and characterization of catechol 1,2-dioxygenase from Oceanimonas marisflavi 102-Na3 (2021), Protein Expr. Purif., 188, 105964 .
[Adewale 2021] Adewale, P.; Lang, A.; Huang, F.; Zhu, D.; Sun, J.; Ngadi, M.; Yang, T.C. A novel Bacillus ligniniphilus catechol 2,3-dioxygenase shows unique substrate preference and metal requirement (2021), Sci. Rep., 11, 23982 .